Organism: Shewanella amazonensis (strain ATCC BAA-1098 / SB2B)

Sub-pathway: biotin from 7,8-diaminononanoate
Step 2 of 2: Biotin synthase, gene bioB (Sama_1438), UniProt A1S5I9, EC 2.8.1.6
  (4R,5S)-dethiobiotin + (sulfur carrier)-SH + 2 reduced [2Fe-2S]-[ferredoxin] + 2 S-adenosyl-L-methionine = (sulfur carrier)-H + biotin + 2 5'-deoxyadenosine + 2 L-methionine + 2 oxidized [2Fe-2S]-[ferredoxin] [RHEA:22060]
  Cofactors: [4Fe-4S] cluster, [2Fe-2S] cluster
  Function: Catalyzes the conversion of dethiobiotin (DTB) to biotin by the insertion of a sulfur atom into dethiobiotin via a radical-based mechanism.
  Evidence for the pathway: by sequence model

Pathway: biotin biosynthesis (cofactor biosynthesis) in Shewanella amazonensis (strain ATCC BAA-1098 / SB2B).
